SynGO synapse annotation of C1qb
GO-CAM causal activity model. Organism: Mus musculus.
Rationale: Figure 6i-k: "Using cryo-immuno electron microscopy, we found that C1q protein was localized to and near to the surfaces of presynaptic and postsynaptic structures" "Dual-immunogold analysis in the dentate gyrus molecular layer of aged mice. C1q immunoreactivity (12 nm gold particles, arrows) was detected in close proximity to both presynaptic (green) and postsynaptic (brown) elements. In contrast, synaptophysin immunoreactivity (6 nm gold particles, white arrowheads) was detected inside clearly identifiable presynaptic terminals as well as associated with unidentifiable structures, likely reflecting presynaptic terminals". Experimental description: M&M: "Cryo-immunogold electron microscopy experiments were performed based on the Tokuyasu technique (Tokuyasu, 1980). Briefly, mice were perfused" antibody: "Mouse C1q was purified from normal mouse serum (Genetex) as previously described (Li et al., 2008)," "Immunization of rabbits with purified mouse C1q and subsequent cloning of anti-C1q antibody producing hybridoma cells was done by Epitomics. Antibody-producing hybridoma clones were further selected by ELISA screening and individual antibody clones were further selected and characterized by SDS-PAGE and immunohistochemistry."

Annotated activities:
1. activity of C1qb [electron microscopy, immunodetection assay: PMID 23946404]
   occurs in: extrinsic component of presynaptic membrane (part of glutamatergic synapse (part of hippocampal formation)) [PMID 23946404]

Gene products: C1qb